Curated chemical-gene interactions, Comparative Toxicogenomics Database
Organism: Danio rerio

The compound results in decreased expression of mRNA:
- casp3a, sod1 (PMID 32446185)

Effects on cell and tissue processes:
- the compound results in decreased hatching, in Tissues, Mitochondria (PMID 32446185)
- the compound affects larval behavior, in Tissues, Mitochondria (PMID 32446185)
- the compound results in increased negative regulation of cellular respiration, in Tissues, Mitochondria (PMID 32446185)

Compound: zoxamide (MeSH C451427)
